Polypeptide chain elongation in Histophilus somni (strain 129Pt) (Haemophilus somnus)

Class: Protein biosynthesis

Member: Elongation factor P, gene efp (HS_1289), UniProt Q0I4U4
  Location: Cytoplasm
  Function: Involved in peptide bond synthesis. Alleviates ribosome stalling that occurs when 3 or more consecutive Pro residues or the sequence PPG is present in a protein, possibly by augmenting the peptidyl transferase activity of the ribosome. Modification of Lys-34 is required for alleviation.
  Evidence for the pathway: by sequence model
